# RBBP7 (RB binding protein 7, chromatin remodeling factor)

Organism: Homo sapiens
Source: CollecTRI2
Regulator class: candidate transcription cofactor
Content: signed links from curated resources and from text mining of abstracts (ExTRI2); counts in brackets are statements of an increase or a decrease

Activated targets (7):
- CCND3 (cyclin D3): ExTRI2; PMID 26040671
- CDK4 (cyclin dependent kinase 4): ExTRI2 (3 up, 0 down); PMID 35538026
- FAS (Fas cell surface death receptor): ExTRI2; PMID 37225855
- GADD45A (growth arrest and DNA damage inducible alpha): ExTRI2; PMID 12767060
- GSK3B (glycogen synthase kinase 3 beta): ExTRI2 (2 up, 0 down); PMID 17201172
- IGFBP7 (insulin like growth factor binding protein 7): ExTRI2 (2 up, 0 down); PMID 16732965
- KISS1 (KiSS-1 metastasis suppressor): ExTRI2 (3 up, 0 down); PMID 31956172

Repressed targets (10):
- BRCA1 (BRCA1 DNA repair associated): ExTRI2; PMID 29738775
- CDH1 (cadherin 1): ExTRI2, TRRUST (1 up, 3 down); PMID 20714342, 20026604, 26257059
- CDH2 (cadherin 2): ExTRI2 (0 up, 2 down); PMID 20026604, 26257059
- CDKN1A (cyclin dependent kinase inhibitor 1A): ExTRI2; PMID 11394910
- FOS (Fos proto-oncogene, AP-1 transcription factor subunit): ExTRI2; PMID 12376095
- HUWE1 (HECT, UBA and WWE domain containing E3 ubiquitin protein ligase 1): ExTRI2; PMID 29738775
- MCL1 (MCL1 apoptosis regulator, BCL2 family member): ExTRI2; PMID 29738775
- RECK (reversion inducing cysteine rich protein with kazal motifs): ExTRI2 (0 up, 2 down); PMID 25885317
- SNAI2 (snail family transcriptional repressor 2): ExTRI2; PMID 31636385
- VIM (vimentin): ExTRI2 (0 up, 2 down); PMID 20026604, 26257059

Targets with no sign in the literature, given a negative sign by the database's default rules (1):
- CTNNB1 (catenin beta 1): ExTRI2; PMID 17201172
